SynGO synapse annotation of Drd5
Organism: Rattus norvegicus
Type: Gene Ontology causal activity model
Rationale: Fig.2: "Cocaine enhances NMDAR EPSCs via activation of DA D1/D5 receptors" - "Together, these results suggest that DA D5 receptor activation during exposure to cocaine leads to a slowly developing enhancement of NMDAR EPSCs and that simultaneous activation of presynaptic DA D2 receptors can delay this effect, likely by reducing glutamate release." Fig.5: "Acute exposure to cocaine induces an increase in NR1 and NR2B subunit immunoreactivity in the VTA" - "A decrease of NR1 and NR2B was found in the light membrane fraction (P3) (NR1, 41 ± 3%; NR2B, 39% ± 11; n = 3; p < 0.05 relative to saline), containing cellular organelles such as endoplasmic reticulum and Golgi, and no changes in the levels of NR2A or NR2C were observed (Fig. 6A)" Note: SKF81297 is a non-selective D1/D5 agonist. SCH23390 is a non-selective D1/D5 antagonist. The authors note: "Presently, there are no pharmacological agents available to distinguish D1 receptors from D5 receptors. However, neither D1 receptor mRNA nor protein has been found in DA cell bodies (Weiner et al., 1991; Yung et al., 1995); therefore, any action of mixed D1/D5 agents in midbrain DA cells is likely mediated via DA D5 receptors. Figure 2B shows that bath application of the DA D1/D5 receptor agonist SKF81297 (10 μm; 10 min) enhanced NMDAR EPSCs (132 ± 5%; n = 8; p < 0.01). Moreover, pretreatment of slices with the DA D1/D5 receptor antagonist SCH23390 (10 μm) prevented the potentiation of NMDAR EPSCs by cocaine (97 ± 12%; n = 4; p > 0.05) (Fig. 2C), suggesting that stimulation of D5 receptors is both necessary and sufficient for cocaine to induce an increase of NMDAR EPSCs." So, the selective expression of D5 is fundamental in deciding the gene specific effect.. Experimental description: "Sprague Dawley rats (21-29 d of age) were anesthetized and killed"

Annotated activities:
1. activity of Drd5 [cell fractionation, patch-clamp recording, pharmacological assay, qualitative western immunoblotting: PMID 16914681]
   part of: regulation of postsynaptic membrane neurotransmitter receptor levels (occurs in glutamatergic synapse (part of ventral tegmental area)) [PMID 16914681]

Gene products: Drd5